Rnu11 mouse PMID:33660780
GO-CAM causal activity model. Organism: Mus musculus.

Activities:
1. , enabled by Rnu11 [PMID 33660780]
   part of: spliceosomal complex [PMID 33660780]

2. activity of Rnu11 [PMID 33660780]
   is causally upstream of or within RNA splicing [PMID 33660780]

3. activity of Rnu11 [PMID 33660780]
   is causally upstream of or within alternative mRNA splicing, via spliceosome [PMID 33660780]

4. activity of Rnu11 [PMID 33660780]
   is causally upstream of or within gene expression [PMID 33660780]

5. protein-containing complex binding, enabled by Rnu11 [PMID 33660780]

Gene products: Rnu11